# REG1-GLC7 phosphatase complex
Organism: Saccharomyces cerevisiae S288C
Complex Portal accession: CPX-1266

Protein phosphatase complex with a role in glucose repression. REG1-GLC7 binds to SNF1 when the SNF1 kinase complex (CPX-232/CPX-2800/CPX-231) is activated by phosphorylation, which occurs at a much higher rate in glucose-limited cells than in glucose-grown cells. REG1-GLC7 facilitates the transition of the kinase complex back to an autoinhibited state, presumably by dephosphorylating SNF1.

Gene Ontology: protein phosphatase type 1 complex (GO:0000164); protein serine/threonine phosphatase activity (GO:0004722); regulation of cellular response to glucose starvation (GO:1904547)

Components:
- manganese(2+) (CHEBI:29035), 2 copies
- GLC7 (Serine/threonine-protein phosphatase PP1-2, UniProt P32598), 1 copy
- REG1 (Resistance to glucose repression protein 1, UniProt Q00816)

EC: 3.1.3.16
Evidence: physical interaction evidence used in manual assertion (ECO:0000353); intact:EBI-16372808